Organism: Rattus norvegicus
Source: iPTMnet
Note: the organism is that of the substrates

Substrates (phosphorylation sites) (1):
- Myog (myogenin): S77 (UniProt); S79 (UniProt); T87 (UniProt); PMID 14751541

Enzyme: CaMK2G
